Batroxase, Bothrops atrox
Homo sapiens, Comparative Toxicogenomics Database, MeSH C000608699

Batroxase, Bothrops atrox results in increased expression of mRNA:
- DOT1L, EHMT2, HAT1, HDAC2, HDAC5, KAT5, KDM5B, MECP2, SAP18, SAP30, SIN3A, TRDMT1 (PMID 31271808)

Batroxase, Bothrops atrox results in increased secretion of protein:
- IL10, IL1B, IL6, TNF (PMID 31271808)

Batroxase, Bothrops atrox results in decreased expression of mRNA:
- MBD3 (PMID 31271808)

Effects on cell and tissue processes:
- Batroxase, Bothrops atrox results in increased apoptotic process, in Monocytes (PMID 31271808)
- Batroxase, Bothrops atrox promotes the reaction [[IL2 protein results in increased natural killer cell activation] which results in increased natural killer cell mediated cytotoxicity directed against tumor cell target], in Killer Cells, Natural (PMID 31271808)
